Organism: Homo sapiens
Source: DisGeNet, disease

Members (14):
- B3GALNT2, B4GAT1, CRPPA, DAG1, FKRP, FKTN, GMPPB, LARGE1, POMGNT1, POMGNT2, POMK, POMT1, POMT2, RXYLT1

Category: Fukuyama Type Congenital Muscular Dystrophy